An enzyme

Reactions in KEGG
  Pentalenene + 2 Reduced ferredoxin + 2 H+ + Oxygen <=> Pentalen-13-ol + 2 Oxidized ferredoxin + H2O (R09812)
  Pentalen-13-ol + 2 Reduced ferredoxin + 2 H+ + Oxygen <=> Pentalen-13-al + 2 Oxidized ferredoxin + 2 H2O (R09813)

This enzyme is Transferred to 1.14.15.32.
EC 1.14.13.133
Class: Oxidoreductases > Acting on paired donors, with incorporation or reduction of molecular oxygen > With NADH or NADPH as one donor, and incorporation of one atom of oxygen into the other donor

Comment
  Transferred entry: pentalenene oxygenase. Now EC 1.14.15.32, pentalenene oxygenase

History
  EC 1.14.13.133 created 2011, deleted 2018
